Regulon: NagR regulon
Organism: Geobacillus kaustophilus HTA426
Source: RegPrecise 3
Regulator type: Transcription factor
Regulation mode: repressor
Size: 3 genes in 1 operons
Method: comparative genomics reconstruction; positions are relative to the first gene's start codon
Biological process: N-acetylglucosamine utilization
Effector: N-acetylglucosamine-6-phosphate
Regulator family: GntR/Others
Regulator locus tag: GK2275
Regulog: NagR - Bacillales

Regulated operons:
- nagA-nagB-nagR. Site: TTAGTGGTATAGACAACTAG at -63 (score 5.8). Genes: nagA (GK2277): N-acetylglucosamine-6-phosphate deacetylase (EC 3.5.1.25); nagB (GK2276): Glucosamine-6-phosphate deaminase (EC 3.5.99.6); nagR (GK2275): Transcriptional regulator of N-acetylglucosamine utilization, GntR.
